Kallikreins
Signalling relations curated in SPIKE. Organism: Homo sapiens.
family of 15 closely related serine proteases encoded by conserved genes tandemly located in a large gene cluster on chromosome 19q13.4.

- Family with members: KLK1, KLK11, KLK15, KLK4, KLKB1, KLK2, KLK5, KLK3, KLK8, KLK10, KLK6, KLK12, KLK9, KLK13, KLK14, KLK7